Proposed pathway for the NDP-sugar donor substrate of glycosyltransferase GilGT
Inactivation of the Ketoreductase gilU Gene of the Gilvocarcin Biosynthetic Gene Cluster Yields New Analogues with Partly Improved Biological Activity. Tao Liu, et al. Chembiochem. ;10(2):278-286. PMC2680003, SF1
